HP1 (heterochromatin protein 1)
Signalling relations curated in SPIKE. Organism: Homo sapiens.
three members have been identified: alpha, betta. Gamma

- Family with members: CBX1, CBX3, CBX5
- Upstream: TRIM28 regulates (effect not stated) HP1 by physical interaction [cammas f 2002, PMID 12154074]
- Upstream: TRIM28 activates (+) HP1 by physical interaction [cammas f 2002, PMID 12154074] [Goodarzi 2009, PMID 19442252]
- Interacts with: H1 (Y2H) [PMID 11336697]